Reaction: geranate (MNXM1370332) + H(+) (MNXM1) + CoA (MNXM727276) = trans-Geranyl-CoA (MNXM1371419) + H2O (WATER)
Mass and charge balanced.
Compounds:
- geranate (MNXM1370332; chebi:67260), C10H15O2, charge -1, SMILES CC(C)=CCC/C(C)=C/C(=O)[O-]
- H(+) (MNXM1; mnx:PROTON), H, charge 1, SMILES [H+]
- CoA (MNXM727276; chebi:57287), C21H32N7O16P3S, charge -4, SMILES CC(C)(COP(=O)([O-])OP(=O)([O-])OC[C@H]1O[C@@H](N2C=NC3=C2N=CN=C3N)[C@H](O)[C@@H]1OP(=O)([O-])[O-])[C@@H](O)C(=O)NCCC(=O)NCCS
- trans-Geranyl-CoA (MNXM1371419; seedM:cpd15169), C31H46N7O17P3S, charge -4, SMILES CC(C)=CCC/C(C)=C/C(=O)SCCNC(=O)CCNC(=O)[C@H](O)C(C)(C)COP(=O)([O-])OP(=O)([O-])OC[C@H]1O[C@@H](N2C=NC3=C(N)N=CN=C32)[C@H](O)[C@@H]1OP(=O)([O-])[O-]
- H2O (WATER; mnx:WATER), H2O, charge 0, SMILES [H]O[H]

The same reaction in each source database:
- ModelSEED: CoA + H+ + Geranic acid = H2O + trans-Geranyl-CoA

Names: R08097
EC numbers: 2.8.3.-
Source identifiers: ModelSEED rxn07886
MetaNetX MNXR196120
